Phosphatidylcholine Biosynthesis PC(11D3/11D5) (SMP0030242, PW031124)

Organism: Homo sapiens
Category: Metabolite Pathway / Metabolic

Description:
Phosphatidylcholines (PC) are a class of phospholipids that incorporate a phosphocholine headgroup into a diacylglycerol backbone. They are the most abundant phospholipid in eukaryotic cell membranes and has both structural and signalling roles. In eukaryotes, there exist two phosphatidylcholine biosynthesis pathways: the Kennedy pathway and the methylation pathway. The Kennedy pathway begins with the direct phosphorylation of free choline into phosphocholine followed by conversion into CDP-choline and subsequently phosphatidylcholine. It is the major synthesis route in animals. The methylation pathway involves the 3 successive methylations of phosphatidylethanolamine to form phosphatidylcholine. The first reaction of the Kennedy pathway involves the cytosol-localized enzyme choline/ethanolamine kinase catalyzing the conversion of choline into phosphocholine. Second, choline-phosphate cytidylyltransferase, localized to the endoplasmic reticulum membrane, catalyzes the conversion of phosphocholine to CDP-choline. Last, choline/ethanolaminephosphotransferase catalyzes phosphatidylcholine biosynthesis from CDP-choline. It requires either magnesium or manganese ions as cofactors. A parallel Kennedy pathway forms phosphatidylethanolamine from ethanolamine - the only difference being a different enzyme, ethanolamine-phosphate cytidylyltransferase, catalyzing the second step. Phosphatidylethanolamine is also synthesized from phosphatidylserine in the mitochondrial membrane by phosphatidylserine decarboxylase. Phosphatidylethanolamine funnels into the methylation pathway in which phosphatidylethanolamine N-methyltransferase (PEMT) then catalyzes three sequential N-methylation steps to convert phosphatidylethanolamine to phosphatidylcholine. PEMT uses S-adenosyl-L-methionine as a methyl donor.

Proteins:
Phosphatidylethanolamine N-methyltransferase (PEMT, Q9UBM1); Phosphatidylserine decarboxylase proenzyme (PISD, Q9UG56); Ethanolamine-phosphate cytidylyltransferase (PCYT2, Q99447); Choline/ethanolaminephosphotransferase 1 (CEPT1, Q9Y6K0); Choline kinase alpha (CHKA, P35790); Choline-phosphate cytidylyltransferase A (PCYT1A, P49585)

Metabolites:
Adenosine diphosphate; Adenosine triphosphate; CDP-Choline; CDP-Ethanolamine; Carbon dioxide; Choline; Cytidine monophosphate; Cytidine triphosphate; DG(11D3/11D5/0:0); Ethanolamine; Hydrogen Ion; O-Phosphoethanolamine; PC(11D3/11D5); PE(11D3/11D5); PE-NMe(11D3/11D5); PE-NMe2(11D3/11D5); PS(11D3/11D5); Phosphorylcholine; Pyrophosphate; S-Adenosylhomocysteine; S-Adenosylmethionine

Reactions and transport:
1. PS(11D3/11D5) => Carbon dioxide + PE(11D3/11D5); enzyme: Phosphatidylserine decarboxylase proenzyme (PISD)
2. S-Adenosylmethionine + PE(11D3/11D5) => S-Adenosylhomocysteine + PE-NMe(11D3/11D5); enzyme: Phosphatidylethanolamine N-methyltransferase (PEMT)
3. PE-NMe(11D3/11D5) + S-Adenosylmethionine => S-Adenosylhomocysteine + PE-NMe2(11D3/11D5); enzyme: Phosphatidylethanolamine N-methyltransferase (PEMT); EC 2.1.1.71
4. PE-NMe2(11D3/11D5) + S-Adenosylmethionine => S-Adenosylhomocysteine + PC(11D3/11D5); enzyme: Phosphatidylethanolamine N-methyltransferase (PEMT); EC 2.1.1.71
5. Ethanolamine + Adenosine triphosphate => Adenosine diphosphate + Hydrogen Ion + O-Phosphoethanolamine; enzyme: Choline kinase alpha (CHKA); EC 2.7.1.82
6. Cytidine triphosphate + O-Phosphoethanolamine => CDP-Ethanolamine + Pyrophosphate; enzyme: Ethanolamine-phosphate cytidylyltransferase (PCYT2); EC 2.7.7.14
7. CDP-Ethanolamine + DG(11D3/11D5/0:0) => Cytidine monophosphate + PE(11D3/11D5); enzyme: Choline/ethanolaminephosphotransferase 1 (CEPT1)
8. Choline + Adenosine triphosphate => Adenosine diphosphate + Phosphorylcholine; enzyme: Choline kinase alpha (CHKA)
9. Cytidine triphosphate + Phosphorylcholine => CDP-Choline + Pyrophosphate; enzyme: Choline-phosphate cytidylyltransferase A (PCYT1A); EC 2.7.7.15
10. CDP-Choline + DG(11D3/11D5/0:0) => Cytidine monophosphate + PC(11D3/11D5) + Hydrogen Ion; enzyme: Choline/ethanolaminephosphotransferase 1 (CEPT1)

References:
PMID 19915674, PMID 22791820, PMID 10893425, PMID 24387990, PMID 24387991, PMID 7918629, PMID 9083101, PMID 14702039